Possible Homo sapiens genes, matched automatically to the figure's text: KLHL27, SCO2, CIT, MAL

Caption: Schematic overview of the central metabolism of M. alcaliphilum 20Z on methane, including the ribulose monophosphate (RuMP) cycle, the Embden–Meyerhof–Parnas (EMP) pathway, the Entner–Doudoroff (ED) pathway, the TCA cycle, endogenous isoprenoid synthesis via the methylerythritol 4-phosphate pathway (MEP). Abbreviations: H6P, hexulose 6-phosphate; F6P, fructose 6-phosphate; X5P, xylulose 5-phosphate; Ru5P, ribulose 5-phosphate; E4P, erythrose 4-phosphate; S7P, sedoheptulose 7-phosphate; R5P, ribose 5-phosphate; F1,6P, fructose 1,6-bisphosphate; G6P, glucose 6-phosphate; 6PGL, 6-phosphogluconolactonase; 6PGC, 6-phosphogluconate; 2DDG6P, 2-dehydro-3-deoxy-D-gluconate 6-phosphate; G3P, glyceraldehyde 3-phosphate; PYR, pyruvate; DXP, deoxyxylulose 5-phosphate; MEP, methylerythritol 4-phosphate; CDP-ME, diphosphocytidylyl methylerythritol; CDP-MEP, CDP-ME 2-phosphate; MEC, methylerythritol 2,4-cyclodiphosphate; HMBPP, hydroxymethylbutenyl diphosphate; IPP, isopentenyl diphosphate; DMAPP, dimethylallyl diphosphate; FPP, farnesyl pyrophosphate; OAA, oxaloacetate; CIT, citrate; DTICIT, D-threo-isocitrate; AKG, α-ketoglutarate; SUCCOA, succinyl-CoA; SUCC, succinate; FUM, fumarate; MAL, malate; dxs, DXP synthase; dxr, DXP reductoisomerase; ispD, CDP-ME synthase; ispE, CDP-ME kinase; ispF, MEC synthase; ispG, HMBPP synthase; ispH, HMBPP reductase; ispA, FPP synthase; zssI, α-humulene synthase; AgBs, Abies grandis α-bisabolene synthase; ribBG108S, nDXP enzyme catalyzing the reaction from ribulose 5-phosphate to DXP. Red arrows indicate the overexpression targets.
Paper: Enhancing Sesquiterpenoid Production from Methane via Synergy of the Methylerythritol Phosphate Pathway and a Short-Cut Route to 1-Deoxy-D-xylulose 5-Phosphate in Methanotrophic Bacteria. Anh Duc Nguyen, et al. Microorganisms. 2021 Jun;9(6):1236. PMC8227265, F1
Pathway figure: Enhancing Sesquiterpenoid Production from Methane via Synergy of the Methylerythritol Phosphate Pathway and a Short-Cut Route to 1-Deoxy-D-xylulose 5-Phosphate in Methanotrophic Bacteria
